Relations of Homo sapiens RRP7A in Comparative Toxicogenomics Database, through Pathway Commons
Pathway Commons computed the links between genes from records about chemicals. Many just mean that two genes share a chemical or a treatment in the cited papers.

RRP7A has its expression controlled by PPARA [PMID 19710929].
RRP7A is affected by (-)-demecolcine [PMID 23649840]; 17beta-hydroxy-17-methylestra-4,9,11-trien-3-one [PMID 17010196]; 5-aza-2'-deoxycytidine [PMID 17908484]; CGP 52608 [PMID 28238834]; Copper [PMID 20971185]; Selenium [PMID 19244175]; Vincristine [PMID 23649840]; Vitamin E [PMID 19244175]; aflatoxin B1 [PMID 30157460]; benzo[a]pyrene [PMID 30157460]; benzo[e]pyrene [PMID 30157460]; cobalt dichloride [PMID 19376846]; coumarin [PMID 35688186]; doxorubicin [PMID 29803840]; ethyl methanesulfonate [PMID 23649840]; formaldehyde [PMID 23649840]; methapyrilene [PMID 30157460]; paracetamol [PMID 29067470]; pirinixic acid [PMID 19710929]; quercetin [PMID 21632981]; ribonucleotide; temozolomide [PMID 31758290]; testosterone enanthate [PMID 17440010]; trichostatin A [PMID 28542535].
RRP7A is in a complex with RORA.